SEED subsystem: Ferrous iron transporter EfeUOB, low-pH-induced

A novel transporter responsible for uptake of ferrous iron under conditions of iron limitation and low pH (cryptic in E. coli lab strains, but active in E.coli O157:H7).

The predominant environmental form of iron is the poorly soluble ferric form (10-18 M at pH 7.0). Relatively soluble (0.1 M at pH 7.0) ferrous iron is mainly restricted to anaerobic/microaerobic niches or low pH environments. Low solubility of ferric iron leads to problems of poor bioavailability. In addition, iron can cause toxicity in the presence of oxygen due to its tendency to engage in Fenton chemistry generating highly-reactive free-radical species. Consequently, organisms have developed various strategies that allow them to acquire sufficient iron for growth whilst avoiding any deleterious effects caused by iron toxicity (e.g. siderophore-dependent transporters)

In contrast to ferric iron (Fe3+), ferrous iron (Fe2+) can be directly imported using FeoAB transporters, which are thought to function under anaerobic-microaerophilic conditions. In addition, metal-type ABC transporters [e.g. SitABCD of Salmonella typhimurium] and NRAMP-like transporters [e.g. MntH of Escherichia coli] also can translocate Fe2+.

Recently, a new type of ferrous-iron transporter, designated EfeUOB, has been identified in E. coli. It consists of three protein components (EfeUOB) and acts mainly at low pH (Cao et al. 2007). Homologous systems are present in many other bacteria. The efeUOB operon is induced at low pH upon phosphorylation of the CpxR component of the CpxAR two-component response regulator (for copper). Expression increases in response to iron-depleted conditions in a Fe2+-Fur (Iron Uptake Regulator)-dependent manner. Also repressed by luxS. Since these regulators play roles elsewhere in the cell, and are part of other subsystems, I will not include them in this one.

In some Streptococci, the efe operon is interrupted by remnants of a transposase, indicating an insertion event.

Protein components:

EfeU, an integral inner membrane protein with seven transmembrane segments, is an oxidase-dependent ferrous iron permease. In E. coli K-12 the gene is disrupted by a frameshift.

EfeO is a periplasmic and contains a predicted N-terminal signal sequence suggesting export to the periplasm in a Sec-dependent manner. EfeO consists of a C-terminal peptidase-M75 (M75) domain (~225 residues) and an N-terminal domain of ~100 residues that appears to resemble the copper-containing cupredoxins (but not in all EfeO homologs). Function is unknown

EfeB is a dimeric, non-covalently bound heme-containing peroxidase enzyme of the DyP-type peroxidase family, and is a substrate of the twin arginine translocation (Tat) system. The heme cofactor is FeIII-protoporphyrin IX. EfeB may act to reduce Fe3+ to Fe2+ for transport or to oxidize Fe2+ during transport; however its natural substrate is unknown.

Recently an unusual function has been proposed for EfeB: deferrochelatase of heme (Letoffe et al., 2009). EfeB (and YfeX) were shown in this work to promote iron extraction from heme preserving the tetrapyrrole ring intact. The authors propose that the physiological function of EfeB and YfeX is to retrieve iron from exogenous heme


References:

Cao J, Woodhall MR, Alvarez J, Cartron ML, Andrews SC. 2007. EfeUOB (YcdNOB) is a tripartite, acid-induced and CpxAR-regulated, low-pH Fe2+ transporter that is cryptic in Escherichia coli K-12 but functional in E. coli O157:H7. Mol Microbiol, 65(4):857-75.

Grosse C, Scherer J, Koch D, Otto M, Taudte N, Grass G. 2006. A new ferrous iron-uptake transporter, EfeU (YcdN), from Escherichia coli. Mol Microbiol, 62(1):120-31

Létoffé S, Heuck G, Delepelaire P, Lange N, Wandersman C. 2099. Bacteria capture iron from heme by keeping tetrapyrrol skeleton intact. Proc Natl Acad Sci U S A, 106(28):11719-24.

Rajasekaran MB, Nilapwar S, Andrews SC, Watson KA. 2009. EfeO-cupredoxins: major new members of the cupredoxin superfamily with roles in bacterial iron transport. Biometals. 2009 Aug 23. [Epub ahead of print]

Sturm A, Schierhorn A, Lindenstrauss U, Lilie H, Brüser T. 2006. YcdB from Escherichia coli reveals a novel class of Tat-dependently translocated hemoproteins. J Biol Chem, 281(20):13972-8

Wang L, Li J, March JC, Valdes JJ, Bentley WE. 2005. luxS-dependent gene regulation in Escherichia coli K-12 revealed by genomic expression profiling. J Bacteriol., 187(24):8350-60